Klri2: innate immunity interactions
Curated in InnateDB. Organism: Mus musculus.

- Klri2 interacts with Irf8 (physical association; Klri2 dna). chromatin immunoprecipitation array, macrophage, ascites, PMID 21731497